DEPDC1 (DEP domain containing 1)
Homo sapiens, CollecTRI2

Regulator class: candidate transcription cofactor
Content: signed links from curated resources and from text mining of abstracts (ExTRI2); counts in brackets are statements of an increase or a decrease

Activated targets (14):
- BCL2 (BCL2 apoptosis regulator): ExTRI2; PMID 28969015
- CCL20 (C-C motif chemokine ligand 20): ExTRI2; PMID 31322256
- CCND1 (cyclin D1): ExTRI2; PMID 28969015
- CCR6 (C-C motif chemokine receptor 6): ExTRI2; PMID 31322256
- CDH2 (cadherin 2): ExTRI2; PMID 36849972
- CTNNB1 (catenin beta 1): ExTRI2; PMID 36072787
- FOXM1 (forkhead box M1): ExTRI2 (3 up, 0 down); PMID 30419349, 36072787
- ICAM1 (intercellular adhesion molecule 1): ExTRI2; PMID 28969015
- MMP2 (matrix metallopeptidase 2): ExTRI2; PMID 28969015
- MMP9 (matrix metallopeptidase 9): ExTRI2 (2 up, 0 down); PMID 28969015, 33491970
- SUZ12 (SUZ12 polycomb repressive complex 2 subunit): ExTRI2 (2 up, 0 down); PMID 32343606
- TWIST1 (twist family bHLH transcription factor 1): ExTRI2; PMID 28969015
- VEGFA (vascular endothelial growth factor A): ExTRI2; PMID 36849972
- VIM (vimentin): ExTRI2 (2 up, 0 down); PMID 28969015, 36849972

Repressed targets (11):
- CCNB1 (cyclin B1): ExTRI2 (1 up, 1 down); PMID 28969015, 25902835
- CCNB2 (cyclin B2): ExTRI2 (1 up, 1 down); PMID 28969015, 25902835
- CD38 (CD38 molecule): ExTRI2; PMID 23646139
- CDH1 (cadherin 1): ExTRI2; PMID 36849972
- CXCR4 (C-X-C motif chemokine receptor 4): ExTRI2; PMID 23646139
- CYP27B1 (cytochrome P450 family 27 subfamily B member 1): ExTRI2 (0 up, 3 down); PMID 32642287
- IGKV1-27 (immunoglobulin kappa variable 1-27): ExTRI2 (0 up, 5 down); PMID 25902835, 29963168, 20587513, 28979136
- IL6R (interleukin 6 receptor): ExTRI2; PMID 23646139
- LATS1 (large tumor suppressor kinase 1): ExTRI2; PMID 36849972
- TNFAIP3 (TNF alpha induced protein 3): ExTRI2; PMID 28969015
- YAP1 (Yes1 associated transcriptional regulator): ExTRI2; PMID 36849972
